A biochemical reaction

[Equation]
UDP-glucose + Poly(ribitol phosphate) <=> UDP + beta-D-Glucosylpoly(ribitol phosphate)

[Compounds]
UDP (C00015, C9H14N2O12P2)
UDP-glucose (C00029, C15H24N2O17P2)
Poly(ribitol phosphate) (C00653, (C5H11O7P)n)
beta-D-Glucosylpoly(ribitol phosphate) (C04429, (C11H21O12P)n)

[Substrate-product pairs]
UDP / UDP-glucose (RC00005)
Poly(ribitol phosphate) / beta-D-Glucosylpoly(ribitol phosphate) (RC00397)

The reaction described above: UDPglucose:poly(ribitol-phosphate) beta-D-glucosyltransferase
KEGG reaction R02716

[Enzymes]
poly(ribitol-phosphate) beta-glucosyltransferase (EC 2.4.1.53)

[Orthologs]
poly(ribitol-phosphate) beta-glucosyltransferase (tarQ, K22709)

[Comment]
Same as: R06181
